Target: DMAC2L
Organism: Homo sapiens
Identifier: Q99766
Protein name: ATP synthase subunit s, mitochondrial

Regulation collected from pathway and interaction resources:
- FOXP3 (Forkhead box protein P3) regulates transcription of DMAC2L [HTRIdb; PMID 20554955]
- MYC (Myc proto-oncogene protein) induces transcription of DMAC2L [HTRI, HTRIdb, RegNetwork, TRED, DoRothEA confidence A; PMID 12747840]

Intercellular roles and location: intracellular